# ZNF804A
Organism: Homo sapiens
Identifier: Q7Z570
Protein name: Zinc finger protein 804A

Regulation collected from pathway and interaction resources:
- HSF2 (Heat shock factor protein 2) represses transcription of ZNF804A [Pavlidis2021; PMID 30670685]
- Binding partners, no direction known: ATXN1 [HPRD, SPIKE; PMID 16713569, 17145710]

Intercellular roles and location: intracellular